PSMB6 (Homo sapiens): relations recorded in Comparative Toxicogenomics Database
Pathway Commons computed the links between genes from records about chemicals. Many just mean that two genes share a chemical or a treatment in the cited papers.

PSMB6 has its expression controlled by EGF; NFE2L1 [PMID 27345029].
PSMB6 has its state changed by ABCC1 [PMID 12018890, 23052202, 26598702]; AQP7 [PMID 11972053, 32406909]; AQP9 [PMID 11972053, 15336539, 16968895, 19100828, 19341753, 23563754 and 3 more]; AS3MT [PMID 28537708, 32406909]; CSF3 [PMID 22940758, 26598702]; CTSL [PMID 23968587, 32406909]; GSTO1 [PMID 16930657, 32406909]; PNP [PMID 12928150, 19248796, 32406909]; SLC2A1 [PMID 17064664, 26598702]; SLCO1B1 [PMID 16479312, 32406909].
PSMB6 is affected by 2-naphthylamine [PMID 18247414]; 4,4'-sulfonyldiphenol [PMID 34186270]; Arsenic [PMID 25304211]; Arsenic Trioxide [PMID 12852829, 26598702, 29633893]; Bisphenol B [PMID 34186270]; L-ascorbic acid [PMID 27345029]; Lactic Acid [PMID 30851411]; N-benzyloxycarbonyl-L-leucyl-L-leucyl-L-leucinal [PMID 31806706]; Nicotine [PMID 18247414]; Resveratrol [PMID 23557933]; Vitamin E [PMID 19244175]; aflatoxin B1 [PMID 27153756]; aristolochic acid A [PMID 33212167]; arsenite(3-) [PMID 32406909]; benzo[a]pyrene [PMID 18247414]; bisphenol A [PMID 37567409]; bisphenol F [PMID 34186270]; cadmium atom [PMID 35301059]; chloropicrin [PMID 26352163]; cisplatin [PMID 27392435]; cobalt dichloride [PMID 19376846]; cyclosporin A [PMID 20106945, 27989131]; doxorubicin [PMID 29803840]; epoxomicin [PMID 27345029]; heparin [PMID 26476401].
PSMB6 is affected by hydralazine [PMID 17183730]; isobutanol [PMID 29432896]; ivermectin [PMID 32959892]; microcystin RR [PMID 19111056]; ouabain [PMID 17268060]; perfluorooctane-1-sulfonic acid [PMID 20936131, 27153767]; picoxystrobin [PMID 33512557]; quercitrin [PMID 25193878]; rotenone [PMID 27345029, 33512557]; sodium arsenite [PMID 29361514, 34032870]; stattic [PMID 24627483]; sulforaphane [PMID 27345029]; valproic acid [PMID 17183730].
PSMB6 is in a complex with G3BP1; NFE2L1.